MNXR207329: reaction in the MetaNetX namespace

Reaction: 7-Aminoclonazepam (MNXM118524) [side 1] = 7-Aminoclonazepam (MNXM118524) [side 2]
Mass and charge balanced. Transport between compartments.
Compounds:
- 7-Aminoclonazepam (MNXM118524; chebi:143344), C15H12ClN3O, charge 0, SMILES NC1=CC2=C(C=C1)NC(=O)CN=C2C1=C(Cl)C=CC=C1

The same reaction in each source database:
- VMH 7A_CZPtex: 7-Aminoclonazepam [extracellular] => 7-Aminoclonazepam [periplasm]
- VMH t7ACZP: 7-Aminoclonazepam [extracellular] => 7-Aminoclonazepam [cytosol]
- VMH t7ACZPpp: 7-Aminoclonazepam [periplasm] => 7-Aminoclonazepam [cytosol]
